Ins (endocytosis) and Outs (exocytosis) of GLUT4 Trafficking
The Ins (endocytosis) and Outs (exocytosis) of GLUT4 Trafficking. June Chunqiu Hou, et al. Curr Opin Cell Biol. ;19(4):466-473. PMC2041936, F1

Newly synthesized GLUT4 traffic through a GGA-dependent and trans-Golgi Network (TGN) sorting into the insulin-responsive storage compartment (IRC). In the basal state, GLUT4 is mainly sequestered into the IRC and translocates to the plasma membrane (PM) after insulin stimulation. Exit from the IRC is prevented by AS160 that function to maintain a putative Rab in an inactive state (left). However, following insulin stimulation, AS160 is phosphorylated and inactivated by Akt-dependent phosphorylation (right). Several Rab proteins and effectors that have been implicated endocytosis (Rab4 and 5), recycling back and forth between endosome and TGN (Rabip4/Rab4, Rab11 and 14) are indicated.
